Organism: Mus musculus
Source: PhosphoSitePlus regulatory sites

Modified sites with a known effect (1):
- K256 ubiquitylation: CRDPVPVkEEKAGKP | function: ubiquitination | PMID 26649818

Protein: Tnfrsf1a (tumor necrosis factor receptor superfamily, member 1a)
Protein type: Membrane protein, integral; Receptor, cytokine
UniProt: P25118
